nucleophosmin 3
KEGG ortholog K11278
Symbol: NPM3

Functional classification
KEGG Orthology (KO) > Brite Hierarchies > Protein families: genetic information processing > Chromosome and associated proteins
Chromosome and associated proteins > Eukaryotic type > Nucleosome assembly factors > Histone chaperones > Nucleoplasmins

Genes in model organisms
Homo sapiens (human): NPM3
Mus musculus (house mouse): Npm3
Drosophila melanogaster (fruit fly): Nph, Nlp
Rattus norvegicus (rat): Npm3
Danio rerio (zebrafish): npm3

References
Crevel G et al. Molecular and cellular characterization of CRP1, a Drosophila chromatin decondensation protein. J Struct Biol 118:9-22 (1997) PMID:9087911
Huang N et al. Protein NPM3 interacts with the multifunctional nucleolar protein B23/nucleophosmin and inhibits ribosome biogenesis. J Biol Chem 280:5496-502 (2005) PMID:15596447
